Reaction: NAD+ + H2O + L-Norleucine <-> NADH + H+ + NH3 + 2-Oxohexanoate (SABIO-RK)

Bacillus badius: phenylalanine dehydrogenase (EC 1.4.1.20), pdh (Q59224). Source: Discrimination of aliphatic substrates by a single amino acid substitution in Bacillus badius and Bacillus sphaericus phenylalanine dehydrogenases (PMID 19270409).
  L-Norleucine + NAD+ + H2O => 2-Oxohexanoate + NADH + NH3 + H+
  values for mutant G123S N-terminal His6-tagged, 25.0 °C: Km(L-Norleucine) 0.0081 M, kcat(L-Norleucine) 1.6 s^-1, kcat/Km(L-Norleucine) 200 M^-1 s^-1
Lysinibacillus sphaericus: phenylalanine dehydrogenase (EC 1.4.1.20), pdh (P23307). Source: Single amino acid substitution in Bacillus sphaericus phenylalanine dehydrogenase dramatically increases its discrimination between phenylalanine and tyrosine substrates (PMID 12234181).
  H2O + L-Norleucine + NAD+ => 2-Oxohexanoate + NH3 + NADH; rate law Michaelis-Menten; recombinant; pH 10.4, 25 °C; kcat/Km(L-Norleucine) 4000 M^-1 s^-1, Km(L-Norleucine) 0.00079 ± 6.9e-05 M, kcat 3.2 ± 0.054 s^-1, concentration(NAD+) 0.0025 M
  NAD+ + L-Norleucine + H2O => 2-Oxohexanoate + NADH + NH3
  H2O + NAD+ + L-Norleucine => NADH + 2-Oxohexanoate + NH3
  H2O + NAD+ + L-Norleucine => NH3 + NADH + 2-Oxohexanoate
  H2O + L-Norleucine + NAD+ => 2-Oxohexanoate + NH3 + NADH
  2-Oxohexanoate + NADH + NH3 => L-Norleucine + H2O + NAD+; rate law Michaelis-Menten; recombinant; pH 8.6, 25 °C; kcat 51 ± 1.3 s^-1, concentration(NADH) 0.0001 M, Km(2-Oxohexanoate) 0.013 ± 0.0007 M, kcat/Km(2-Oxohexanoate) 3900 M^-1 s^-1
  NH3 + 2-Oxohexanoate + NADH => H2O + L-Norleucine + NAD+
  NADH + 2-Oxohexanoate + NH3 => NAD+ + H2O + L-Norleucine
  NADH + 2-Oxohexanoate + NH3 => L-Norleucine + NAD+ + H2O
  NH3 + NADH + 2-Oxohexanoate => L-Norleucine + H2O + NAD+
Lysinibacillus sphaericus: phenylalanine dehydrogenase (EC 1.4.1.20), pdh (P23307). Source: Kinetic analysis of phenylalanine dehydrogenase mutants designed for aliphatic amino acid dehydrogenase activity with guidance from homology-based modelling (PMID 14622249).
  L-Norleucine + H2O + NAD+ => NH3 + 2-Oxohexanoate + NADH; rate law Michaelis-Menten; pH 10.4, 25 °C; kcat/Km(L-Norleucine) 4000 M^-1 s^-1, concentration(NAD+) 0.0025 M, kcat 3.2 ± 0.054 s^-1, Km(L-Norleucine) 0.00079 ± 6.9e-05 M
  H2O + NAD+ + L-Norleucine => NADH + 2-Oxohexanoate + NH3
  2-Oxohexanoate + NADH + NH3 => H2O + L-Norleucine + NAD+
  NADH + NH3 + 2-Oxohexanoate => NAD+ + L-Norleucine + H2O
Lysinibacillus sphaericus: phenylalanine dehydrogenase (EC 1.4.1.20), pdh (P23307). Source: Discrimination of aliphatic substrates by a single amino acid substitution in Bacillus badius and Bacillus sphaericus phenylalanine dehydrogenases (PMID 19270409).
  H2O + L-Norleucine + NAD+ => H+ + 2-Oxohexanoate + NH3 + NADH
  values for mutant G124S N-terminal His6-tagged, 25.0 °C: Km(L-Norleucine) 0.00045 M, kcat(L-Norleucine) 1 s^-1, kcat/Km(L-Norleucine) 2200 M^-1 s^-1
Streptomyces fradiae: valine dehydrogenase (NADP+) (EC 1.4.1.8), vdh (P40176). Source: Valine dehydrogenase from Streptomyces fradiae: purification and properties (PMID 3269392).
  NAD+ + L-Norleucine + H2O => NADH + NH3 + H+ + 2-Oxohexanoate; tissue mycelium; rate law Michaelis-Menten; pH 10.6, 30 °C; concentration(NAD+) 0.0015 M, concentration(L-Norleucine) 0.0002 to 0.02 M, Km(L-Norleucine) 0.00668 ± 0.00016 M
  NH3 + H+ + NADH + 2-Oxohexanoate => H2O + NAD+ + L-Norleucine; tissue mycelium; rate law Michaelis-Menten; pH 8.8, 30 °C; Km(2-Oxohexanoate) 0.00223 ± 6e-05 M, concentration(NADH) 0.0001 M, concentration(NH3) 0.1 M, concentration(2-Oxohexanoate) 0.0001 to 0.02 M
Thermoactinomyces intermedius: phenylalanine dehydrogenase (EC 1.4.1.20), pdh (P22823). Source: Site-directed mutagenesis of a hexapeptide segment involved in substrate recognition of phenylalanine dehydrogenase from Thermoactinomyces intermedius (PMID 8407879).
  NAD+ + L-Norleucine + H2O => 2-Oxohexanoate + NH3 + NADH; pH 10.8, 22 °C; kcat 1.9 s^-1, Km(L-Norleucine) 0.00022 M, kcat/Km(L-Norleucine) 8600 M^-1 s^-1, concentration(NAD+) 0.0005 M, concentration(unknown compound) 0.021 mg/ml
  NAD+ + L-Norleucine + H2O => 2-Oxohexanoate + NH3 + NADH
  NH3 + NADH + 2-Oxohexanoate => L-Norleucine + NAD+ + H2O; pH 9.5, 22 °C; Km(2-Oxohexanoate) 0.0025 M, concentration(NADH) 0.0001 M, kcat/Km(2-Oxohexanoate) 3.1e+04 M^-1 s^-1, kcat 79 s^-1, concentration(NH3) 0.2 M
  NH3 + 2-Oxohexanoate + NADH => NAD+ + H2O + L-Norleucine